MNXR177073: RXN-8108.c

Reaction: methanofuran biosynththesis intermediate MF1 = phosphoenolpyruvate + dihydroxyacetone phosphate + H2O
Mass and charge balanced.
Compounds:
- methanofuran biosynththesis intermediate MF1 (MNXM531792; seedM:cpd24808), C6H9O13P2, charge -5, SMILES O=C([O-])C(O)(CC(O)(CO)COP(=O)([O-])[O-])OP(=O)([O-])[O-]
- phosphoenolpyruvate (MNXM73; chebi:58702), C3H2O6P, charge -3, SMILES C=C(OP(=O)([O-])[O-])C(=O)[O-]
- dihydroxyacetone phosphate (MNXM77; chebi:57642), C3H5O6P, charge -2, SMILES O=C(CO)COP(=O)([O-])[O-]
- H2O (WATER; mnx:WATER), H2O, charge 0, SMILES [H]O[H]

The same reaction in each source database:
- ModelSEED rxn24618 (RXN-8108.c): H2O + Phosphoenolpyruvate + Glycerone-phosphate = methanofuran biosynththesis intermediate MF1
